Organism: Homo sapiens

Regulation collected from pathway and interaction resources:
- EGFR (Epidermal growth factor receptor) acts on [this gene product] [DOMINO, HINT, IntAct, Lit-BM-17, PhosphoPoint, SPIKE; PMID 16273093, 24658140, 25402006, 31980649]
- ERBB2 (Receptor tyrosine-protein kinase erbB-2) acts on [this gene product] [DOMINO, PhosphoPoint, SPIKE; PMID 16273093]
- ERBB4 (Receptor tyrosine-protein kinase erbB-4) acts on [this gene product] [DOMINO, PhosphoPoint, SPIKE; PMID 16273093]
- Signalling regulators without a cited paper, each activates [this gene product]: BMPR2, CLK3, FGFR1, HIPK4, PAK4, PIK3C3, PIK3R4, TGFBR2 [PhosphoNetworks, Wang]; CLK1, CSNK2A1, DYRK4, EPHA3, GRK5, GSK3A, PRKCA, PRKCZ, WNK1 [Wang]
- AR (Androgen receptor) regulates transcription of [this gene product] [HTRIdb; PMID 20610535]
- FOXP3 (Forkhead box protein P3) regulates transcription of [this gene product] [HTRIdb; PMID 20554955]
- Binding partners, no direction known: RIN1 [HINT, HuRI; PMID 33961781]; YWHAG [DOMINO, HINT, HPRD, IntAct, SPIKE; PMID 15324660, 17353931, 33961781, 35271311, 36931259, 17145710]

Intercellular roles and location: intracellular
NetPath pathways: Epidermal growth factor receptor (EGFR)

Target: ANKS1A
Identifier: Q92625
Protein name: Ankyrin repeat and SAM domain-containing protein 1A